Candidate Homo sapiens genes, from OCR of the figure and alias matching: CYP7A1, CYP8B1, AKR1D1, SI

Caption: In the bile acid synthesis pathway, bile acid intermediate 7α-hydroxy-4-cholesten-3-one can take one of the two routes in subsequent steps. If the intermediate is acted upon by AKR1D1, the ultimate product is CDCA. If the intermediate is acted upon by CYP8B1, followed by AKR1D1, the ultimate product is CA. In this study, we demonstrated that CDCA and CA regulated AKR1D1 through a negative and positive feedback mechanism, respectively. In addition to bile acid synthesis, AKR1D1 is also involved in steroid hormone metabolism. 5β-reduction by AKR1D1 is a common transformation and major deactivation pathway for many steroid hormones. Therefore, AKR1D1 plays a critical role in regulating and maintaining the homeostasis of steroid hormones. Thus bile acids crosstalk with steroid hormone signaling pathways through modulating AKR1D1 expression. Plus (+) and minus (-) indicated positive and negative feedback regulation, respectively.
Paper: Differential Feedback Regulation of Δ4-3-Oxosteroid 5β-Reductase Expression by Bile Acids. Leila Valanejad, et al. PLoS One. 2017;12(1):e0170960. PMC5268776, F12
Pathway figure: Differential Feedback Regulation of Δ4-3-Oxosteroid 5Beta-Reductase Expression by Bile Acids
